# 5-HT
Organism: Homo sapiens
Source: CellChatDB, pathway

Members (12):
HTR1A, HTR1B, HTR1D, HTR1E, HTR1F, HTR2A, HTR2B, HTR2C, HTR4, HTR5A, HTR6, HTR7